Sulfasalazine
Bos taurus, Comparative Toxicogenomics Database, MeSH D012460

Interactions in context:
- Sulfasalazine inhibits the reaction [[IL1A protein co-treated with OSM protein] results in increased expression of ADAMTS4 mRNA] (PMID 19690126)
- Sulfasalazine inhibits the reaction [[IL1A protein co-treated with OSM protein] results in increased expression of MMP13 mRNA] (PMID 19690126)
- Sulfasalazine inhibits the reaction [[IL1A protein co-treated with OSM protein] results in increased expression of MMP13 protein] (PMID 19690126)
- Sulfasalazine inhibits the reaction [[IL1A protein co-treated with OSM protein] results in increased expression of MMP1 mRNA] (PMID 19690126)
- Sulfasalazine inhibits the reaction [[IL1A protein co-treated with OSM protein] results in increased expression of MMP1 protein] (PMID 19690126)
